STAR (Homo sapiens): relations recorded in PhosphoSitePlus

STAR has its phosphorylation controlled by PRKACA [PMID 10548884, 22681886, 32633081].